Organism: Homo sapiens
Category: Metabolic

## Proteins
Cytochrome P450 3A4 (CYP3A4, P08684)

## Compounds and other labels in the diagram
Liver; Midodrine; Pentazocine; Sildenafil

## Description
Metabolites of Template5MB7 are predicted with biotransformer.

## References
PMID 35536252

Pathway: Template5MB7 Predicted Metabolism Pathway (PW176508)